Organism: Homo sapiens
Source: HGNC, functional category of intercellular communication
Parent category: receptor

Members (4):
EGFR, ERBB2, ERBB3, ERBB4

Category: erbb rtk